Target: gL+UBB
Organism: Homo sapiens
Identifier: complex of P03212_P0CG47

Regulation collected from pathway and interaction resources:
1. ADRM1+PSMA1+PSMA2+PSMA3+PSMA4+PSMA5+PSMA6+PSMA7+PSMB1+PSMB2+PSMB3+PSMB4+PSMB5+PSMB6+PSMB7+PSMC1+PSMC2+PSMC3+PSMC4+PSMC5+PSMC6+PSMD1+PSMD11+PSMD12+PSMD13+PSMD14+PSMD2+PSMD3+PSMD4+PSMD6+PSMD7+PSMD8+SEM1 complex inhibits gL+UBB [SIGNOR; PMID 15571818]